Target: RAPGEF1
Organism: Homo sapiens
Identifier: Q13905
Protein name: Rap guanine nucleotide exchange factor 1

Regulation collected from pathway and interaction resources:
- CRK (Adapter molecule crk) activates RAPGEF1 [Adhesome, CA1, Cui2007, DOMINO, HINT, HPRD, IntAct, KEGG, Lit-BM-17, NetPath, SIGNOR, SPIKE, Wang; PMID 10592173, 17474147, 17515907, 18835194, 19380743, 20697350, 7512734, 8621483, 8943292, 9122199, 9560161, 9591773, 33961781, 36720192, 7531694, 9564038, 11870224, 12054111, 19001122, 7806500]
- CRKL (Crk-like protein) activates RAPGEF1 [Adhesome, BioGRID, Cui2007, HINT, HPRD, IntAct, NetPath, SPIKE, Wang; PMID 10339478, 10592173, 10753869, 10907644, 11167825, 11466412, 12671687, 16443220, 18835194, 8621483, 8978305, 9129019, 9311917, 9344843, 9374471, 9820532, 26496610, 33961781, 10926930, 8943292]
- HCK (Tyrosine-protein kinase HCK) activates RAPGEF1 [HPRD, HPRD-phos, Lit-BM-17, PhosphoNetworks, PhosphoPoint, PhosphoSite, SIGNOR, dbPTM, iPTMnet, phosphoELM; PMID 10318861, 12734187, 14551197, 15320955, 18957052, 20581864, 21876762, 24396067, 28273099, 28790195, 30567575, 32296045]
- SRC (Proto-oncogene tyrosine-protein kinase Src) activates RAPGEF1 [Adhesome, BEL-Large-Corpus, Cui2007, DOMINO, HPRD, PhosphoSite, SIGNOR, SPIKE, Wang, iPTMnet, phosphoELM; PMID 10318861, 12734187, 14551197, 15320955, 17474147, 15212693]
- ABL1 (Tyrosine-protein kinase ABL1) activates RAPGEF1 [Adhesome, DOMINO, HINT, HPRD, IntAct, Lit-BM-17, PhosphoSite, SIGNOR, SPIKE, iPTMnet, phosphoELM; PMID 16443220, 17474147, 20581864, 20841568]
- BCAR1 (Breast cancer anti-estrogen resistance protein 1) activates RAPGEF1 [Adhesome, Cui2007, HPRD, Wang; PMID 9748234]
- FYN (Tyrosine-protein kinase Fyn) activates RAPGEF1 [Adhesome, DOMINO, SPIKE, Wang; PMID 17474147]
- MYC (Myc proto-oncogene protein) inhibits RAPGEF1 [SPIKE; PMID 17093053]
- Signalling regulators without a cited paper, each activates RAPGEF1: CDH1 [KEGG]; GAB1, HGF, LRP8, MET, PTK2, RELN, VLDLR, YES1 [Wang]
- Signalling regulators without a cited paper, each acts on RAPGEF1: PDGFRA [PhosphoPoint]
- AR (Androgen receptor) regulates transcription of RAPGEF1 [HTRIdb; PMID 20610535]
- FOXP3 (Forkhead box protein P3) regulates transcription of RAPGEF1 [HTRIdb; PMID 20554955]
- Phosphorylation at Tyr504 by HCK [HPRD, KEA, PhosphoSite, SIGNOR, dbPTM, phosphoELM; PMID 10318861, 12734187, 14551197, 15320955, 24396067]; SRC [BEL-Large-Corpus, KEA, PhosphoSite, SIGNOR, phosphoELM; PMID 10318861, 12734187, 14551197, 15320955, 15212693]; ABL1 [PhosphoSite, SIGNOR; PMID 20581864]
- Phosphorylation at Tyr522 by HCK [HPRD, KEA, PhosphoNetworks, PhosphoSite, phosphoELM; PMID 10318861, 12734187, 14551197, 15320955]; SRC [HPRD, KEA, PhosphoSite, phosphoELM; PMID 10318861, 12734187, 14551197, 15320955]; ABL1 [HPRD, PhosphoSite, phosphoELM]
- Binding partners, no direction known: CBL [Adhesome, KEGG, Wang; PMID 10592173, 10608804, 18835194]; EGFR [HINT, Lit-BM-17; PMID 24658140, 25402006]; GRB2 [Adhesome, DOMINO, HINT, HPRD, IntAct, Lit-BM-17, NetPath, SPIKE, Wang; PMID 20936779, 7512734, 8621483, 8631894, 8943292, 17474147]; HRAS [Adhesome, HPRD; PMID 10514505]; NCK1 [DOMINO, SPIKE; PMID 17474147]; NEDD9 [Adhesome, HPRD, NetPath, SPIKE, Wang; PMID 9497377, 9498705]; PIK3R1 [DOMINO, SPIKE; PMID 17474147]; SHC1 [Adhesome, HPRD, NetPath, SPIKE, Wang; PMID 8621483, 9344843, 9110989]

Intercellular roles and location: intracellular
NetPath pathways: B cell receptor (BCR); Interleukin-3 (IL-3); Interleukin-5 (IL-5); T Cell Receptor (TCR)